# Pregnancy Complications
Organism: Homo sapiens
Source: DisGeNet, disease

Members (3):
1. FAAH, HSD11B2, JAK2